A drug

## Properties
- Formula: C8H11NO3. HCl
- Exact mass: 205.0506
- Mol weight: 205.64

## Efficacy
- Antihypotensive, Vasoconstrictor, Adrenergic receptor agonist

## Targets
- ADRA1
- ADRA2
- ADRB

## Pathways of the targets
- Calcium signaling pathway (hsa04020)
- Neuroactive ligand-receptor interaction (hsa04080)
- Adrenergic signaling in cardiomyocytes (hsa04261)
- Vascular smooth muscle contraction (hsa04270)

## Metabolism
- Enzyme: COMT, MAO

## Class
- Cardiovascular agent
- DG01703  Cardiotonic
- DG01699  Catecholamine cardiotonic
- DG01456  Adrenergic receptor agonist
- DG01951  Catecholamine adrenergic receptor agonist
- Metabolizing enzyme substrate
- DG01592  COMT substrate
- DG02917  MAO substrate

The drug described above: Norepinephrine hydrochloride (JAN)
KEGG drug D09794
Also called: (+/-)-Noradrenaline hydrochloride

## Classification
- Anatomical Therapeutic Chemical (ATC) classification > C CARDIOVASCULAR SYSTEM > C01 CARDIAC THERAPY > C01C CARDIAC STIMULANTS EXCL. CARDIAC GLYCOSIDES > C01CA Adrenergic and dopaminergic agents > C01CA03 Norepinephrine
- Drug groups > Cardiovascular agent > DG01703  Cardiotonic > DG01699  Catecholamine cardiotonic > DG00212  Norepinephrine
- Drug groups > Cardiovascular agent > DG01456  Adrenergic receptor agonist > DG00212  Norepinephrine
- Drug groups > Cardiovascular agent > DG01951  Catecholamine adrenergic receptor agonist > DG00212  Norepinephrine
- Drug groups > Metabolizing enzyme substrate > DG01592  COMT substrate > DG00212  Norepinephrine
- Drug groups > Metabolizing enzyme substrate > DG02917  MAO substrate > DG00212  Norepinephrine
- Target-based classification of drugs > G Protein-coupled receptors > Rhodopsin family > Adrenaline > ADRA1
- Target-based classification of drugs > G Protein-coupled receptors > Rhodopsin family > Adrenaline > ADRA2
- Target-based classification of drugs > G Protein-coupled receptors > Rhodopsin family > Adrenaline > ADRB
- Drug metabolizing enzymes and transporters [br08309.html] > Drug metabolizing enzymes

## Comment
- Catecholamine derivative
- ATC code: C01CA03
- Chemical structure group: DG00212
- Product (DG00212): D00076<JP> D05206<US>

## Cross-references
- CAS: 55-27-6
- PubChem: 124490534
- LigandBox: D09794
